toll-interleukin 1 receptor (TIR) domain-containing adaptor protein
KEGG ortholog K05403
Symbol: TIRAP

## Pathways
- NF-kappa B signaling pathway (map04064)
- Toll-like receptor signaling pathway (map04620)
- Alcoholic liver disease (map04936)
- Pathogenic Escherichia coli infection (map05130)
- Salmonella infection (map05132)
- Pertussis (map05133)
- Tuberculosis (map05152)
- Hepatitis B (map05161)
- PD-L1 expression and PD-1 checkpoint pathway in cancer (map05235)
- Lipid and atherosclerosis (map05417)

## Diseases
- Tuberculosis (H00342)
- Malaria (H00361)

## Genes in model organisms
- Homo sapiens (human): TIRAP
- Mus musculus (house mouse): Tirap
- Rattus norvegicus (rat): Tirap
- Danio rerio (zebrafish): tirap

## References
- Fitzgerald KA et al. Mal (MyD88-adapter-like) is required for Toll-like receptor-4 signal transduction. Nature 413:78-83 (2001) doi:10.1038/35092578
